MNXR165852: reaction in the MetaNetX namespace

Reaction: FMNH2 (MNXM1107623) + O2 (MNXM735438) + N-methylnicotinate (MNXM735569) = FMN (MNXM1364148) + H(+) (MNXM1) + (Z)-2-((N-methylformamido)methylene)-5-hydroxybutanolactone (MNXM746446)
Mass and charge balanced.
Compounds:
- FMNH2 (MNXM1107623; chebi:57618), C17H21N4O9P, charge -2, SMILES CC1=C(C)C=C2C(=C1)NC1=C(NC(=O)NC1=O)N2C[C@H](O)[C@H](O)[C@H](O)COP(=O)([O-])[O-]
- O2 (MNXM735438; chebi:15379), O2, charge 0, SMILES O=O
- N-methylnicotinate (MNXM735569; chebi:18123), C7H7NO2, charge 0, SMILES C[N+]1=CC=CC(C(=O)[O-])=C1
- FMN (MNXM1364148; chebi:58210), C17H18N4O9P, charge -3, SMILES CC1=C(C)C=C2C(=C1)N=C1C(=O)[N-]C(=O)N=C1N2C[C@H](O)[C@H](O)[C@H](O)COP(=O)([O-])[O-]
- H(+) (MNXM1; mnx:PROTON), H, charge 1, SMILES [H+]
- (Z)-2-((N-methylformamido)methylene)-5-hydroxybutanolactone (MNXM746446; chebi:141413), C7H9NO4, charge 0, SMILES CN(C=O)/C=C1/C[C@H](O)OC1=O

The same reaction in each source database:
- Rhea 17109: N-methylnicotinate + FMNH2 + O2 = (Z)-2-((N-methylformamido)methylene)-5-hydroxybutanolactone + FMN + H(+)
